# hsa-miR-345-5p

Organism: Homo sapiens
Source: miRTarBase
Content: experimentally tested microRNA to target interactions; genes are those of the organism named

Repressed targets with strong evidence (3):
- ABCC1 (ATP binding cassette subfamily C member 1 (ABCC1 blood group)): Luciferase reporter assay, Western blot (site GCGCCCAGGGAGGAGTCAGT, GCGCCCAGGGAAAGAGAGAT); PMID 20099276
- CDKN1A (cyclin dependent kinase inhibitor 1A): qRT-PCR, Luciferase reporter assay, Western blot; PMID 20190813
- EPS8 (EGFR pathway substrate 8, signaling adaptor): Luciferase reporter assay, RNA-seq, Western blotting (site GUGCCUUUUUCACAUGAGUCAGC); PMID 32147678

Tested and not found to be a functional target (1):
- NTRK3 (neurotrophic receptor tyrosine kinase 3): Luciferase reporter assay; PMID 19370765

Weak evidence from CLASH, PMID 23622248 (11):
- CNP (2',3'-cyclic nucleotide 3' phosphodiesterase)
- COPE (coat protein complex I subunit epsilon)
- DDX42 (DEAD-box helicase 42)
- EIF1AX (eukaryotic translation initiation factor 1A X-linked)
- MSH3 (mutS homolog 3)
- PAXX (PAXX non-homologous end joining factor)
- SSR2 (signal sequence receptor subunit 2)
- WDR46 (WD repeat domain 46)
- YEATS2 (YEATS domain containing 2)
- ZNF106 (zinc finger protein 106)
- ZNF667 (zinc finger protein 667)

Weak evidence from HITS-CLIP, PMID 19536157 (4):
- CBX5 (chromobox 5)
- CCDC62 (coiled-coil domain containing 62)
- TMCO5A (transmembrane and coiled-coil domains 5A)
- TMEM78 (transmembrane protein 78)

Weak evidence from HITS-CLIP, PMID 23313552 (1):
CHST2

Weak evidence from HITS-CLIP, PMID 23824327 (11):
AP5M1 MARVELD1 NHERF2 NWD1 PLA2G4E PRSS23 SAMD4A SORD SPATA3 TSPAN6 YIPF4

Weak evidence from HITS-CLIP, PMID 27418678 (2):
AKR7A2, CD40LG

Weak evidence from PAR-CLIP, PMID 20371350 (2):
KCTD15 TRIM10

Weak evidence from PAR-CLIP, PMID 21572407 (1):
GAL

Weak evidence from PAR-CLIP, PMID 22012620 (2):
PDCL, TNFRSF13C

Weak evidence from PAR-CLIP, PMID 23446348 (1):
PAX8

Weak evidence from PAR-CLIP, PMID 23592263 (5):
CCPG1, DAZAP2, METTL21A, PANK1, SF3B3

Weak evidence from PAR-CLIP, PMID 26701625 (5):
- UHMK1 (U2AF homology motif kinase 1)
- FOXO6 (forkhead box O6)
- E2F6 (E2F transcription factor 6)
- ADM2 (adrenomedullin 2)
- NFAT5 (nuclear factor of activated T cells 5)

Weak evidence from PAR-CLIP, PMID 27292025 (3):
OCLN, RNFT2, SERINC3
